Gluconeogenesis in Marinobacter nauticus (strain ATCC 700491 / DSM 11845 / VT8) (Marinobacter aquaeolei)

Class: Carbohydrate biosynthesis

Member: Phosphoenolpyruvate carboxykinase (ATP), gene pckA (Maqu_3754), UniProt A1U754, EC 4.1.1.49
  oxaloacetate + ATP = phosphoenolpyruvate + ADP + CO2 [RHEA:18617]
  Cofactors: Mn(2+)
  Location: Cytoplasm
  Evidence for the pathway: by sequence model
Member: Triosephosphate isomerase, gene tpiA (Maqu_3352), UniProt A1U604, EC 5.3.1.1
  D-glyceraldehyde 3-phosphate = dihydroxyacetone phosphate [RHEA:18585]
  Location: Cytoplasm
  Evidence for the pathway: by sequence model
